Automatic matches of the figure's words to Homo sapiens gene names (unchecked): COMP, COL2A1, COL9A1, RUNX2, COL10A1, ALPL
Automatic matches of the figure's words to Mus musculus gene names (unchecked): Comp, Col2a1, Col9a1, Runx2, Col10a1, Alpl

Caption: The functions and related signaling events of COMP in chondrocyte phenotype maintenance, migration, and attachment. In joint, COMP can be expressed in cartilage, synovium, tendon, ligament, and meniscus. COMP maintains chondrocyte phenotypes and promotes cell migration and attachment, while suppressing hypertrophy. COMP modifies the MAPK and TGF signaling pathways. COMP can induce the phosphorylation of Erk1/2, while this effect can be attenuated by TGF-β1. TGF-β1 can induce COMP expression and the interaction between COMP and TGF-β1 enhances the effects of TGF β signaling pathway, forming a regulation loop. Dotted lines and question marks indicate undetermined mechanisms.
Paper: Cartilage Oligomeric Matrix Protein, Diseases, and Therapeutic Opportunities. Jiarui Cui, et al. Int J Mol Sci. 2022 Aug;23(16):9253. PMC9408827, F3
Pathway figure: Cartilage Oligomeric Matrix Protein, Diseases, and Therapeutic Opportunities
